Complex: Melatonin receptor type 1B
Species: Homo sapiens
Database: CORUM
Description: Activation of the MTNR1B (MT2) receptor inhibits forskolin-stimulated cAMP production and stimulates JNK and phosphoinositide turnover (PMID: 18493248).
Synonyms: MTNR1B homodimer
Functions: G protein-coupled receptor signaling pathway; melatonin receptor activity
Disease: The level of MTNR1A (MT1) and MTNR1B (MT2) receptor expression is altered in ageing and in Alzheimer’s disease (PMID: 18493248).
Drugs: Agomelatine, an antidepressant, is a melatonin MT receptor agonist and serotonin 5HT2C receptor antagonist (PMID: 34673010). Numerous physiological functions of the pineal gland hormone melatonin are mediated via activation of two G-protein-coupled receptors, MT1 and MT2. The melatonergic drugs on the market, ramelteon and agomelatine, as well as the most advanced drug candidates under clinical evaluation, tasimelteon and TIK-301, are high-affinity nonselective MT1/MT2 agonists (PMID: 24228714).
Cell line: HEK293 cells
Purification: bioluminescence resonance energy transfer; coimmunoprecipitation
Reference: PMID 15266022

Subunits (1):
- MTNR1B (melatonin receptor 1B): Melatonin receptor type 1B; 2 copies
